(3R)-3-Hydroxyoctadecanoyl-[acyl-carrier protein] (cpd17051) in ModelSEED biochemistry

formula C18H35O2X, charge 0

Formed in:
- NADPH + H+ + 3-Oxostearoyl-[acp] <=> NADP + (3R)-3-Hydroxyoctadecanoyl-[acyl-carrier protein] (rxn13844)
Consumed in:
- (3R)-3-Hydroxyoctadecanoyl-[acyl-carrier protein] <=> H2O + trans-octadec-2-enoyl-[acyl-carrier protein] (rxn13843)